Schematic representation of the proposed mechanism of circRNA-000911 in breast cancer cells
Comprehensive circular RNA profiling reveals the regulatory role of the circRNA-000911/miR-449a pathway in breast carcinogenesis. Honglei Wang, et al. Int J Oncol. 2018 Mar;52(3):743-754. PMC5807038, Figure 7

Schematic representation of the proposed mechanism of circRNA-000911 in breast cancer cells. Circular RNA (circRNA)-000911 acted as a miR-449a sponge to regulate the miR-449a/Notch1/nuclear factor-κB (NF-κB) pathway in breast cancer cells. Decreased circRNA-000911 expression in breast cancer increased the activity of miR-449a, which downregulated the expression of Notch1 and upregulated the downstream effectors, thereby promoting breast tumorigenesis and progression.

Candidate Homo sapiens genes, from OCR of the figure and alias matching: NOTCH1, NFKB1, AGO2
